MNXR169585: reaction in the MetaNetX namespace

Reaction: (5Z,8Z,11Z,14Z)-eicosatetraenoate + 2 O2 = (14R,15S)-dihydroperoxy-(5Z,8Z,10E,12E)-eicosatetraenoate
Mass and charge balanced.

The same reaction in each source database:
- Rhea 50928: (5Z,8Z,11Z,14Z)-eicosatetraenoate + 2 O2 = (14R,15S)-dihydroperoxy-(5Z,8Z,10E,12E)-eicosatetraenoate
